Hypoxia affects adenosine signaling pathways in erythrocytes(A) AMPK-BPGM signaling pathway
Metabolite and protein shifts in mature erythrocyte under hypoxia. Xu Jin, et al. iScience. 2024 Apr 19;27(4). PMC10937114, F3

Hypoxia affects adenosine signaling pathways in erythrocytes(A) AMPK-BPGM signaling pathway.(B) ADOA2B-PKA signaling pathway

Candidate Homo sapiens genes, from OCR of the figure and alias matching: ADO, SPHK1, ADORA2B, BPGM, AMPD3
